RoxS (roxS, PA4494)

Organism: Pseudomonas aeruginosa PAO1
Location: Cytoplasmic Membrane
General function: signal transduction, phosphorylation
Specific function: phosphorelay sensor kinase activity, signal transducer activity, transferase activity, transferring phosphorus-containing groups